MIR507 (Homo sapiens): relations recorded in Comparative Toxicogenomics Database

MIR507 is affected by Resveratrol [PMID 22016468]; benzo[a]pyrene [PMID 27901495].